Pathway: XMP biosynthesis via salvage pathway
Organism: Bacteroides fragilis (strain ATCC 25285 / DSM 2151 / CCUG 4856 / JCM 11019 / LMG 10263 / NCTC 9343 / Onslow / VPI 2553 / EN-2)

Class: Purine metabolism

Sub-pathway: XMP from xanthine
Step 1 of 1: Xanthine phosphoribosyltransferase, gene xpt (BF1699), UniProt Q5LEQ1, EC 2.4.2.22
  XMP + diphosphate = xanthine + 5-phospho-alpha-D-ribose 1-diphosphate [RHEA:10800]
  Location: Cytoplasm
  Function: Converts the preformed base xanthine, a product of nucleic acid breakdown, to xanthosine 5'-monophosphate (XMP), so it can be reused for RNA or DNA synthesis.
  Evidence for the pathway: by sequence model
